NPC2: pathway-derived functional interactions
Reactome functional interaction network. Organism: Homo sapiens.

- NPC2 is acted on by [expression control] CTCF.
- NPC2 is functionally linked, without direction, to [shared input] NPC1.